Kinetic measurements of one enzymatic reaction
Streptomyces sp.: acetoacetyl-CoA synthase (EC 2.3.1.194), nphT7 (D7URV0). Source: Unprecedented acetoacetyl-coenzyme A synthesizing enzyme of the thiolase superfamily involved in the mevalonate pathway (PMID 20534558).
  - forward direction; rate law Michaelis-Menten; recombinant; pH 8, 30 °C; Km(Malonyl-CoA) 0.00032 ± 2e-05 M, concentration(unknown compound) 0.005 mg/ml, Vmax 3e-05 ± 5e-06 mol s^-1 g^-1, concentration(Malonyl-CoA) 2e-05 to 0.002 M

Reaction: Malonyl-CoA <-> Coenzyme A + Acetoacetyl-CoA (SABIO-RK)